Compound: Vitexin 2''-O-beta-L-rhamnoside
KEGG compound C12628
Also called: 2''-O-Rhamnosylvitexin; Vitexin 2''-rhamnoside

Properties
Formula: C27H30O14
Exact mass: 578.1636
Mol weight: 578.52

Reactions
Vitexin <=> Vitexin 2''-O-beta-L-rhamnoside (R06823)
Vitexin 2''-O-beta-L-rhamnoside + S-Adenosyl-L-methionine <=> Isoswertisin 2''-rhamnoside + S-Adenosyl-L-homocysteine (R06824, EC 2.1.1.153)

Pathways
Flavone and flavonol biosynthesis (map00944)

Classification
Lipids > PK  Polyketides > PK12 Flavonoids > PK1211 Flavones and Flavonols
Phytochemical compounds > Flavonoids > Flavonoids > Flavones
Glycosides > C-glycosides

Cross-references
CAS: 64820-99-1
PubChem: 583018
ChEBI: 32298
LIPIDMAPS: LMPK12110213
KNApSAcK: C00006217
J-GLOBAL: J533.636H
